EC 2.1.1.159, theobromine synthase (SABIO-RK enzyme)
Other names: S-adenosyl-L-methionine:7-methylxanthine N3-methyltransferase; monomethylxanthine methyltransferase; MXMT; CTS1; CTS2; S-adenosyl-L-methionine:7-methylxanthine 3-N-methyltransferase
Class: Transferases > Transferring one-carbon groups > Methyltransferases

Reactions measured:
- S-Adenosyl-L-methionine + 7-Methylxanthosine <-> S-Adenosyl-L-homocysteine + Theobromine
- S-Adenosyl-L-methionine + 1,7-Dimethylxanthine <-> S-Adenosyl-L-homocysteine + Caffeine
- S-Adenosyl-L-methionine + 7-Methylxanthine <-> S-Adenosyl-L-homocysteine + Theobromine